A lipid-related gene of Macaca mulatta (LIPID MAPS Proteome Database).

Similarity: Belongs to the AB hydrolase superfamily. Lipase family.
KEGG pathways: Lysosome; Steroid biosynthesis
GO function: lipase activity (IEA); sterol esterase activity (IEA)
GO process: cell morphogenesis (IEA); cell proliferation (IEA); cytokine production (IEA); homeostasis of number of cells within a tissue (IEA); inflammatory response (IEA); lipid catabolic process (IEA); lung development (IEA); tissue remodeling (IEA)
GO component: extracellular vesicular exosome (IEA)
Domains: Alpha/Beta hydrolase fold; Alpha/beta hydrolase fold-1; Lipase, eukaryotic; Partial AB-hydrolase lipase domain

Together, these records describe LIPA, lipase A, lysosomal acid, cholesterol esterase (Macaca mulatta).